gli2b (ZFIN:ZDB-GENE-050523-1)
Organism: Danio rerio
Type: Gene Ontology causal activity model

Annotated activities:
- gli2b acts causally upstream of or within adenohypophysis morphogenesis [mutant phenotype: PMID 19056374]
- gli2b acts causally upstream of or within cell proliferation in hindbrain [mutant phenotype: PMID 18060804]
- gli2b acts causally upstream of or within central nervous system neuron differentiation [mutant phenotype: PMID 18060804]
- gli2b acts causally upstream of or within dorsal/ventral pattern formation [genetic interaction: PMID 18060804]
- gli2b acts causally upstream of or within floor plate formation [genetic interaction: PMID 18060804]